UMP biosynthesis via salvage pathway in Haloarcula marismortui (strain ATCC 43049 / DSM 3752 / JCM 8966 / VKM B-1809) (Halobacterium marismortui)

Class: Pyrimidine metabolism

Sub-pathway: UMP from uracil
Step 1 of 1: Uracil phosphoribosyltransferase, gene upp (rrnAC2577), UniProt Q5UZD3, EC 2.4.2.9
  UMP + diphosphate = 5-phospho-alpha-D-ribose 1-diphosphate + uracil [RHEA:13017]
  Cofactors: Mg(2+)
  Regulation: Allosterically activated by GTP.
  Evidence for the pathway: by sequence model
